Ldlr (MGI:MGI:96765)
GO-CAM causal activity model. Organism: Mus musculus.

Annotated activities:
- Ldlr has low-density lipoprotein particle binding [direct assay: PMID 7848292]
- Ldlr has low-density lipoprotein particle receptor activity; occurs in femur; occurs in macrophage [mutant phenotype: PMID 17148552]
- Ldlr has low-density lipoprotein particle receptor activity [direct assay: PMID 12072432]
- Ldlr acts causally upstream of or within lipoprotein catabolic process [direct assay: PMID 15741654]
- Ldlr acts causally upstream of or within lipoprotein catabolic process (occurs in plasma) [mutant phenotype: PMID 9788969]
- Ldlr acts causally upstream of or within cholesterol homeostasis (occurs in plasma) [mutant phenotype: PMID 23580231]
- Ldlr acts causally upstream of or within lipoprotein metabolic process (occurs in plasma) [genetic interaction: PMID 11120757]
- Ldlr acts causally upstream of or within low-density lipoprotein particle clearance [direct assay: PMID 26965651]
- Ldlr acts causally upstream of or within lipid metabolic process [genetic interaction: PMID 11120757]
- Ldlr acts causally upstream of or within cholesterol transport (occurs in femur; occurs in macrophage) [mutant phenotype: PMID 17148552]
- Ldlr acts causally upstream of or within cholesterol homeostasis [mutant phenotype: PMID 9788969]
- Ldlr acts causally upstream of or within cholesterol metabolic process [mutant phenotype: PMID 17071966]
- Ldlr has protein binding; input Snx17 [physical interaction: PMID 12169628]
- Ldlr has protein binding; input Ldlrap1 [physical interaction: PMID 12746448]
- Ldlr has very-low-density lipoprotein particle receptor activity [direct assay: PMID 16166565]
Other statements:
- Ldlr (located in cell surface) [direct assay: PMID 26965651]
- Ldlr (located in early endosome) [direct assay: PMID 26965651]
- Ldlr (located in endosome) [direct assay: PMID 12746448]
- Ldlr (located in late endosome) [direct assay: PMID 11092755]
- Ldlr (located in lysosome) [direct assay: PMID 11092755]
- Ldlr (located in sorting endosome) [direct assay: PMID 11092755]
- Ldlr (part of signaling receptor complex) [sequence orthology: PMID 23382219]